ITGB1BP1: innate immunity interactions
Curated in InnateDB. Organism: Homo sapiens.

- Complex of 3 interactors (physical association). anti tag coimmunoprecipitation, kidney cell line, PMID 16037064